Curated chemical-gene interactions, Comparative Toxicogenomics Database
Organism: Mus musculus

Interactions in context:
- IDH2 protein mutant form results in increased abundance of the compound (PMID 27469509)
- Triazines inhibits the reaction [IDH2 protein mutant form results in increased abundance of the compound] (PMID 27469509)
- the compound inhibits the reaction [fumonisin B1 results in increased expression of IFNG mRNA] (PMID 17080400)
- the compound inhibits the reaction [fumonisin B1 results in increased expression of IL1B mRNA] (PMID 17080400)
- the compound inhibits the reaction [fumonisin B1 results in increased expression of IL2 mRNA] (PMID 17080400)
- the compound inhibits the reaction [fumonisin B1 results in increased expression of IL6 mRNA] (PMID 17080400)
- the compound inhibits the reaction [fumonisin B1 results in increased expression of LTB mRNA] (PMID 17080400)

Effects on cell and tissue processes:
- [bisphenol F affects adenosine metabolic process] which results in decreased abundance of the compound, in Liver (PMID 38685157)
- [Dextran Sulfate affects deoxyadenosine metabolic process] which results in decreased abundance of the compound, in Testis (PMID 35093514)
- [[Glucose co-treated with imeglimin] affects purine nucleoside metabolic process] which results in increased abundance of the compound, in Islets of Langerhans (PMID 40638403)
- [triptolide affects regulation of metabolic process] which results in decreased abundance of the compound, in Liver (PMID 32835833)
- the compound inhibits the reaction [fumonisin B1 results in increased sphingosine biosynthetic process], in Liver (PMID 17080400)
- [furan affects xenobiotic metabolic process] which results in decreased abundance of the compound, in Liver (PMID 32251705)
- rhodioloside inhibits the reaction [[furan affects xenobiotic metabolic process] which results in decreased abundance of the compound], in Liver (PMID 32251705)

Compound: 5'-methylthioadenosine (MeSH C008500)
